Candidate Homo sapiens genes, from OCR of the figure and alias matching: EGF, VEGFA, ADM, IL4, LAMTOR1, ARG1

Caption: (A) In addition to the previously identified ADM scaffold-induced change from the default pro-inflammatory response to a pro-regenerative response via M2 macrophage polarization, (B) we found that Lamtor1, the amino acid-sensing pathway (v-ATPase, Lamtor1, and mTORC1)-associated lysosomal adaptor protein (Kimura et al., ), is indispensable for ADM scaffold-mediated induction of M2 macrophage polarization.
Paper: ADM Scaffolds Generate a Pro-regenerative Microenvironment During Full-Thickness Cutaneous Wound Healing Through M2 Macrophage Polarization via Lamtor1. Chengmin He, et al. Front Physiol. 2018;9:657. PMC5994424, Figure 8
Pathway figure: ADM Scaffolds Generate a Pro-regenerative Microenvironment During Full-Thickness Cutaneous Wound Healing Through M2 Macrophage Polarization via Lamtor1.
